Relations of Homo sapiens RNF186 in Comparative Toxicogenomics Database, through Pathway Commons
Pathway Commons computed the links between genes from records about chemicals. Many just mean that two genes share a chemical or a treatment in the cited papers.

RNF186 has its expression controlled by PPARA [PMID 19710929].
RNF186 is affected by Arsenic [PMID 25304211]; CGP 52608 [PMID 28238834]; MeIQx [PMID 20816883]; PhIP [PMID 20816883]; aflatoxin B1 [PMID 22100608]; benzo[a]pyrene [PMID 22316170, 27901495]; copper(II) sulfate [PMID 19549813]; fonofos [PMID 22847954]; parathion [PMID 22847954]; pirinixic acid [PMID 19710929]; rotenone [PMID 29955902]; terbufos [PMID 22847954]; valproic acid [PMID 29154799].
RNF186 is in a complex with RORA.